Methylmercury Compounds
Pimephales promelas, Comparative Toxicogenomics Database, MeSH D008767

Methylmercury Compounds results in increased expression of mRNA:
- ACADM, ACOX1, ADAMTS13, AGT, AK7, AMY1, APOEB, AR, BCAT1, BLVRB, CCNA2, CD163L1, CLIC2, CLK4, CTSD, CYP51, DNAH7, DUSP13B, EEF2, EPD, FUCA1, G6PD, GAPDH, GMPPB, GMPR, GPS1, GRIK2, GSR, H1-0, HGD, HPD, HSP70, HSP90AA1, HSP90AB1, IDH2, KLP2, MBL, MED12, MMP9, MYH7, NDUFAB1, OSBPL9, OXCT2A, PCK1, PIPOX, PIWI, PNP, PYK, RAI14, RBP4, ROPN1L, RPN1, S100B, SLC2A2, SLC35D1, SPCS2, STAI, SUMO3, TACC3, TUBA1A, TUBB, UBE2D2, UCK1, UPB1, XBP1, ZBED5, ZP2, ZP3 (PMID 16966085)

Methylmercury Compounds results in decreased expression of mRNA:
- AGXT, ANXA6, COX1, CYP24A1, CYP2F2, ELO, FABP2, FASN, FN1, HMGCR, SERPINC1, SOD1, TDH, USP15 (PMID 16966085)

Methylmercury Compounds affects the expression of mRNA:
- ABCB11, ACSBG1, JUNB, LSS, VTG1 (PMID 16966085)
